ModelSEED biochemistry: compounds

1-O-methyl-9-hydroperoxy-20-hydroxy-(5Z,7E,11Z,14Z)-eicosatetraenoate (cpd38615): formula C21H34O5, charge 0; SMILES COC(=O)CCC/C=C\C=C\C(C/C=C\C/C=C\CCCCCO)OO; InChIKey HNUSCMBPVLHNND-LTJHAWNRSA-N; synonyms 1-O-methyl-9-hydroperoxy-20-hydroxy-(5Z,7E,11Z,14Z)-icosatetraenoate; 9-hydroperoxy-20-hydroxy-(5Z,7E,11Z,14Z)-icosatetraenoyl methyl ester; methyl (5Z,7E,11Z,14Z)-9-hydroperoxy-20-hydroxyecosa-5,7,11,14-tetraenoate; methyl (5Z,7E,11Z,14Z)-9-hydroperoxy-20-hydroxyicosa-5,7,11,14-tetraenoate; methyl 9-hydroperoxy-omega-hydroxy-(5Z,7E,11Z,14Z)-icosatetraenoate; ChEBI 145035; reaction: O2 + 1-O-methyl-20-hydroxy-(5Z,8Z,11Z,14Z)-eicosatetraenoate => 1-O-methyl-9-hydroperoxy-20-hydroxy-(5Z,7E,11Z,14Z)-eicosatetraenoate (rxn55144)
1-O-methyl-(9R)-hydroperoxy-(10E,12Z)-octadecadienoate (cpd38616): formula C19H34O4, charge 0; SMILES CCCCC/C=C\C=C\[C@@H](CCCCCCCC(=O)OC)OO; InChIKey NAIVAZYIMZYEHW-GJHUJFKISA-N; synonyms 9R-HPODE methyl ester; 9R-hydroperoxy-(10E,12Z)-octadecadienoic acid methyl ester; methyl (9R,10E,12Z)-9-hydroperoxyoctadeca-10,12-dienoate; ChEBI 145036; reaction: O2 + 1-O-methyl-(9Z,12Z)-octadecadienoate => 1-O-methyl-(9R)-hydroperoxy-(10E,12Z)-octadecadienoate (rxn55141)
solasodine 3-beta-D-glucoside (cpd38617): formula C33H54NO7, charge 1; SMILES C[C@@H]1CC[C@@]2([NH2+]C1)O[C@H]1C[C@H]3[C@@H]4CC=C5C[C@@H](O[C@@H]6O[C@H](CO)[C@@H](O)[C@H](O)[C@H]6O)CC[C@]5(C)[C@H]4CC[C@]3(C)[C@H]1[C@@H]2C; InChIKey XMLLJGHZPHTUKK-GAMIEDRGSA-O; ChEBI 145042; reaction: UDP-glucose + Solasodine <=> UDP + H+ + solasodine 3-beta-D-glucoside (rxn55135)
pregnenolone 3-beta-D-glucoside (cpd38618): formula C27H42O7, charge 0; SMILES CC(=O)[C@H]1CC[C@H]2[C@@H]3CC=C4C[C@@H](O[C@@H]5O[C@H](CO)[C@@H](O)[C@H](O)[C@H]5O)CC[C@]4(C)[C@H]3CC[C@]12C; InChIKey KCBQUTGDLFZEIG-KNSPFVISSA-N; synonyms 20-oxopregn-5-en-3beta-yl beta-D-glucopyranoside; pregnenolone beta-D-glucopyranoside; pregnenolone beta-D-glucoside; ChEBI 145044; reaction: UDP-glucose + Pregnenolone <=> UDP + H+ + pregnenolone 3-beta-D-glucoside (rxn55134)
3beta-hydroxy-16alpha,17alpha-epoxypregnenolone (cpd38619): formula C21H30O3, charge 0; SMILES CC(=O)[C@@]12O[C@@H]1C[C@H]1[C@@H]3CC=C4C[C@@H](O)CC[C@]4(C)[C@H]3CC[C@@]12C; InChIKey UQVIXFCYKBWZPJ-XXHSLLPRSA-N; synonyms (3beta,16alpha)-16,17-epoxy-3-hydroxy-pregn-5-en-20-one; 16-alpha,17-alpha-epoxy-3-beta-hydroxypregn-5-en-20-one; 16alpha,17alpha-epoxy-3beta-hydroxy-5-pregnen-20-one; 16alpha,17alpha-epoxypregnenolone; 16alpha,17alpha-oxidopregnenolone; 3beta-hydroxy-16alpha,17alpha-epoxy-5-pregnen-20-one; 3beta-hydroxy-16alpha-16,17-epoxypregn-5-en-20-one; 5-pregnen-16alpha,17alpha-epoxy-3beta-ol-20-one; ChEBI 145045; reaction: UDP-glucose + 3beta-hydroxy-16alpha,17alpha-epoxypregnenolone <=> UDP + H+ + 3beta-hydroxy-16alpha,17alpha-epoxypregnenolone 3-beta-D-glucoside (rxn55158)
3beta-hydroxy-16alpha,17alpha-epoxypregnenolone 3-beta-D-glucoside (cpd38620): formula C27H40O8, charge 0; SMILES CC(=O)[C@@]12O[C@@H]1C[C@H]1[C@@H]3CC=C4C[C@@H](O[C@@H]5O[C@H](CO)[C@@H](O)[C@H](O)[C@H]5O)CC[C@]4(C)[C@H]3CC[C@@]12C; InChIKey SQOBYKQKYDLAPW-JTUWGOFYSA-N; synonyms 20-oxo-16alpha-16,17-epoxypregn-5-en-3beta-yl beta-D-glucopyranoside; ChEBI 145046; reaction: UDP-glucose + 3beta-hydroxy-16alpha,17alpha-epoxypregnenolone <=> UDP + H+ + 3beta-hydroxy-16alpha,17alpha-epoxypregnenolone 3-beta-D-glucoside (rxn55158)
epiandrosterone 3-beta-D-glucoside (cpd38621): formula C25H40O7, charge 0; SMILES C[C@]12CC[C@H](O[C@@H]3O[C@H](CO)[C@@H](O)[C@H](O)[C@H]3O)C[C@@H]1CC[C@@H]1[C@@H]2CC[C@]2(C)C(=O)CC[C@@H]12; InChIKey KNJIBCLNEUIEHR-ZZYATJHVSA-N; synonyms 17-oxo-5alpha-androstan-3beta-yl beta-D-glucopyranoside; 3beta-hydroxy-5alpha-androstan-17-one 3-beta-D-glucoside; ChEBI 145048; reaction: UDP-glucose + Epiandrosterone <=> UDP + H+ + epiandrosterone 3-beta-D-glucoside (rxn55133)
16,17-didehydropregnenolone 3-beta-D-glucoside (cpd38622): formula C27H40O7, charge 0; SMILES CC(=O)C1=CC[C@H]2[C@@H]3CC=C4C[C@@H](O[C@@H]5O[C@H](CO)[C@@H](O)[C@H](O)[C@H]5O)CC[C@]4(C)[C@H]3CC[C@]12C; InChIKey QGPKWSCRJIOXBP-XLDQIIBYSA-N; synonyms 16,17-didehydropregnenolone 3-beta-D-glucopyranoside; 20-oxopregna-5,16-dien-3beta-yl beta-D-glucopyranoside; 3beta-(beta-D-glucopyranosyloxy)pregna-5,16-diene-20-one; ChEBI 145050; reaction: UDP-glucose + 16,17-didehydropregnenolone <=> UDP + H+ + 16,17-didehydropregnenolone 3-beta-D-glucoside (rxn55132)
dehydroepiandrosterone 3-beta-D-glucoside (cpd38623): formula C25H38O7, charge 0; SMILES C[C@]12CC[C@H](O[C@@H]3O[C@H](CO)[C@@H](O)[C@H](O)[C@H]3O)CC1=CC[C@@H]1[C@@H]2CC[C@]2(C)C(=O)CC[C@@H]12; InChIKey MPVTUSBXPNOQNU-YLACOBMXSA-N; synonyms 3beta-hydroxyandrost-5-en-17-one 3-beta-D-glucoside; ChEBI 145051; reaction: UDP-glucose + DHA <=> UDP + H+ + dehydroepiandrosterone 3-beta-D-glucoside (rxn55131)
epoxybetaenone (cpd38630): formula C21H34O3, charge 0; SMILES CC[C@@H](C)[C@H]1[C@]2(C)O[C@@H]2[C@H]2C[C@@H](C)C[C@@H](C)[C@@H]2[C@@]1(C)/C(O)=C/C=O; InChIKey PXUDDXPBZDEGAF-QMJXDUBLSA-N; ChEBI 145069; reaction: NADPH + O2 + H+ + dehydroprobetaenone I => H2O + NADP + epoxybetaenone (rxn55138)
asperphenamate (cpd38633): formula C32H30N2O4, charge 0; SMILES O=C(N[C@H](COC(=O)[C@H](Cc1ccccc1)NC(=O)c1ccccc1)Cc1ccccc1)c1ccccc1; InChIKey CVULDJMCSSACEO-VMPREFPWSA-N; synonyms (2S)-2-benzamido-3-phenylpropyl (2S)-2-benzamido-3-phenylpropanoate; (2S)-2-benzamido-3-phenylpropyl N-benzoyl-L-phenylalaninate; N-benzoyl-L-phenylalanine,2S-(benzoylamino)-3-phenylpropyl ester; anabellamide; asjanin; auranamide; ChEBI 145105; reaction: 2 ATP + L-Phenylalanine + Benzoate + N-benzoyl-L-phenylalaninol <=> 2 PPi + 2 AMP + H+ + asperphenamate (rxn55150)
bassianolide (cpd38635): formula C48H84N4O12, charge 0; SMILES CC(C)C[C@H]1C(=O)O[C@H](C(C)C)C(=O)N(C)[C@@H](CC(C)C)C(=O)O[C@H](C(C)C)C(=O)N(C)[C@@H](CC(C)C)C(=O)O[C@H](C(C)C)C(=O)N(C)[C@@H](CC(C)C)C(=O)O[C@H](C(C)C)C(=O)N1C; InChIKey QVZZPLDJERFENQ-NKTUOASPSA-N; synonyms (-)-bassianolide; (3S,6R,9S,12R,15S,18R,21S,24R)-3,9,15,21-tetraisobutyl-6,12,18,24-tetraisopropyl-4,10,16,22-tetramethyl-1,7,13,19-tetraoxa-4,10,16,22-tetraazacyclotetracosane-2,5,8,11,14,17,20,23-octone; BASS; ChEBI 145108; reaction: 8 ATP + 4 S-Adenosyl-L-methionine + 4 L-Leucine + 4 (R)-2-hydroxy-3-methylbutyrate => 8 PPi + 8 AMP + 4 S-Adenosyl-homocysteine + 8 H+ + bassianolide (rxn55228)
24-methylene cholesteryl beta-D-glucoside (cpd38636): formula C34H56O6, charge 0; SMILES C=C(CC[C@@H](C)[C@H]1CC[C@H]2[C@@H]3CC=C4C[C@@H](O[C@@H]5O[C@H](CO)[C@@H](O)[C@H](O)[C@H]5O)CC[C@]4(C)[C@H]3CC[C@]12C)C(C)C; InChIKey YQEUTOSZVKSYTM-UYRRFJMQSA-N; synonyms (17R)-ergosta-5,24(28)-dien-3beta-yl beta-D-glucopyranoside; ChEBI 145114; reaction: UDP-glucose + 24-Methylenecholesterol <=> UDP + H+ + 24-methylene cholesteryl beta-D-glucoside (rxn55159)
1-O-octadecyl-2-(9Z-octadecenoyl)-sn-glycero-3-phosphoethanolamine (cpd38637): formula C41H82NO7P, charge 0; SMILES CCCCCCCC/C=C\CCCCCCCC(=O)O[C@H](COCCCCCCCCCCCCCCCCCC)COP(=O)([O-])OCC[NH3+]; InChIKey CEVVUBCHWNKKNN-VDLQPGGRSA-N; synonyms PE-(O-18:0/18:1(9Z)); Phosphatidylethanolamine-(O-18:0/18:1(9Z)); ChEBI 145178; reaction: O2 + 2 H+ + 1-O-octadecyl-2-(9Z-octadecenoyl)-sn-glycero-3-phosphoethanolamine + 2 Fe(II)-[cytochrome b5] <=> 2 H2O + 1-(1Z-octadecenyl)-2-(9Z-octadecenoyl)-sn-glycero-3-phosphoethanolamine + 2 Fe(III)-[cytochrome b5] (rxn55162)
a 1-O-(1Z-hexadecenyl)-2-acyl-sn-glycero-3-phosphoethanolamine (cpd38640): formula C22H43NO7PR, charge 0; SMILES *C(=O)O[C@H](CO/C=C\CCCCCCCCCCCCCC)COP(=O)([O-])OCC[NH3+]; synonyms 1-O-(Z)-hexadec-1-enyl-2-acyl-sn-glycero-3-phosphoethanolamine zwitterion; ChEBI 145181; reaction: O2 + 2 H+ + a 1-O-hexadecyl-2-acyl-sn-glycero-3-phosphoethanolamine + 2 Fe(II)-[cytochrome b5] <=> 2 H2O + a 1-O-(1Z-hexadecenyl)-2-acyl-sn-glycero-3-phosphoethanolamine + 2 Fe(III)-[cytochrome b5] (rxn55163)
a 1-O-(1Z-octadecenyl)-2-acyl-sn-glycero-3-phosphoethanolamine (cpd38641): formula C24H47NO7PR, charge 0; SMILES *C(=O)O[C@H](CO/C=C\CCCCCCCCCCCCCCCC)COP(=O)([O-])OCC[NH3+]; synonyms 1-O-(Z)-octadec-1-enyl-2-acyl-sn-glycero-3-phosphoethanolamine zwitterion; ChEBI 145182; reaction: O2 + 2 H+ + a 1-O-octadecyl-2-acyl-sn-glycero-3-phosphoethanolamine + 2 Fe(II)-[cytochrome b5] <=> 2 H2O + a 1-O-(1Z-octadecenyl)-2-acyl-sn-glycero-3-phosphoethanolamine + 2 Fe(III)-[cytochrome b5] (rxn55164)
a 1-O-(1Z,9Z-octadecadienyl)-2-acyl-sn-glycero-3-phosphoethanolamine (cpd38642): formula C24H45NO7PR, charge 0; SMILES *C(=O)O[C@H](CO/C=C\CCCCCC/C=C\CCCCCCCC)COP(=O)([O-])OCC[NH3+]; synonyms 1-O-(Z,Z)-octadeca-1,9-dienyl-2-acyl-sn-glycero-3-phosphoethanolamine zwitterion; ChEBI 145183; reaction: O2 + 2 H+ + a 1-O-(9Z-octadecenyl)-2-acyl-sn-glycero-3-phosphoethanolamine + 2 Fe(II)-[cytochrome b5] <=> 2 H2O + a 1-O-(1Z,9Z-octadecadienyl)-2-acyl-sn-glycero-3-phosphoethanolamine + 2 Fe(III)-[cytochrome b5] (rxn55165)
a 1-O-hexadecyl-2-acyl-sn-glycero-3-phosphoethanolamine (cpd38643): formula C22H45NO7PR, charge 0; SMILES *C(=O)O[C@H](COCCCCCCCCCCCCCCCC)COP(=O)([O-])OCC[NH3+]; ChEBI 145186; reaction: O2 + 2 H+ + a 1-O-hexadecyl-2-acyl-sn-glycero-3-phosphoethanolamine + 2 Fe(II)-[cytochrome b5] <=> 2 H2O + a 1-O-(1Z-hexadecenyl)-2-acyl-sn-glycero-3-phosphoethanolamine + 2 Fe(III)-[cytochrome b5] (rxn55163)
a 1-O-octadecyl-2-acyl-sn-glycero-3-phosphoethanolamine (cpd38644): formula C24H49NO7PR, charge 0; SMILES *C(=O)O[C@H](COCCCCCCCCCCCCCCCCCC)COP(=O)([O-])OCC[NH3+]; ChEBI 145187; reaction: O2 + 2 H+ + a 1-O-octadecyl-2-acyl-sn-glycero-3-phosphoethanolamine + 2 Fe(II)-[cytochrome b5] <=> 2 H2O + a 1-O-(1Z-octadecenyl)-2-acyl-sn-glycero-3-phosphoethanolamine + 2 Fe(III)-[cytochrome b5] (rxn55164)
a 1-O-(9Z-octadecenyl)-2-acyl-sn-glycero-3-phosphoethanolamine (cpd38645): formula C24H47NO7PR, charge 0; SMILES *C(=O)O[C@H](COCCCCCCCC/C=C\CCCCCCCC)COP(=O)([O-])OCC[NH3+]; ChEBI 145188; reaction: O2 + 2 H+ + a 1-O-(9Z-octadecenyl)-2-acyl-sn-glycero-3-phosphoethanolamine + 2 Fe(II)-[cytochrome b5] <=> 2 H2O + a 1-O-(1Z,9Z-octadecadienyl)-2-acyl-sn-glycero-3-phosphoethanolamine + 2 Fe(III)-[cytochrome b5] (rxn55165)
N(6)-(lactoyl)-L-lysine residue (cpd38646): formula C9H17N2O3R2, charge 1; SMILES *[NH2+][C@@H](CCCCNC(=O)C(C)O)C(*)=O; synonyms N(6)-(2-hydroxypropanoyl)-L-lysine residue; ChEBI 145324
an alpha-Neu5Ac-(2->3)-beta-D-Gal-(1->4)-[alpha-L-Fuc-(1->3)]-beta-D-GlcNAc-(1->3)-beta-D-Gal-(1->4)-[alpha-L-Fuc-(1->3)]-beta-D-GlcNAc derivative (cpd38647): formula C51H83N3O37R, charge -1; SMILES *O[C@@H]1O[C@H](CO)[C@@H](O[C@@H]2O[C@H](CO)[C@H](O)[C@H](O[C@@H]3O[C@H](CO)[C@@H](O[C@@H]4O[C@H](CO)[C@H](O)[C@H](O[C@]5(C(=O)[O-])C[C@H](O)[C@@H](NC(C)=O)[C@H]([C@H](O)[C@H](O)CO)O5)[C@H]4O)[C@H](O[C@@H]4O[C@@H](C)[C@@H](O)[C@@H](O)[C@@H]4O)[C@H]3NC(C)=O)[C@H]2O)[C@H](O[C@@H]2O[C@@H](C)[C@@H](O)[C@@H](O)[C@@H]2O)[C@H]1NC(C)=O; synonyms di-fucosyl sLe(x); di-fucosyl sialyl Lewis X; ChEBI 145342; reaction: GDP-beta-L-fucose + an alpha-Neu5Ac-(2->3)-beta-D-Gal-(1->4)-beta-D-GlcNAc-(1->3)-beta-D-Gal-(1->4)-[alpha-L-Fuc-(1->3)]-beta-D-GlcNAc derivative <=> GDP + H+ + an alpha-Neu5Ac-(2->3)-beta-D-Gal-(1->4)-[alpha-L-Fuc-(1->3)]-beta-D-GlcNAc-(1->3)-beta-D-Gal-(1->4)-[alpha-L-Fuc-(1->3)]-beta-D-GlcNAc derivative (rxn53373)
an alpha-Neu5Ac-(2->3)-beta-D-Gal-(1->4)-[alpha-L-Fuc-(1->3)]-beta-D-GlcNAc6S derivative (cpd38649): formula C31H49N2O26RS, charge -2; SMILES *O[C@@H]1O[C@H](COS(=O)(=O)[O-])[C@@H](O[C@@H]2O[C@H](CO)[C@H](O)[C@H](O[C@]3(C(=O)[O-])C[C@H](O)[C@@H](NC(C)=O)[C@H]([C@H](O)[C@H](O)CO)O3)[C@H]2O)[C@H](O[C@@H]2O[C@@H](C)[C@@H](O)[C@@H](O)[C@@H]2O)[C@H]1NC(C)=O; ChEBI 145344; reaction: GDP-beta-L-fucose + an alpha-Neu5Ac-(2->3)-beta-D-Gal-(1->4)-beta-D-GlcNAc6S derivative <=> GDP + H+ + an alpha-Neu5Ac-(2->3)-beta-D-Gal-(1->4)-[alpha-L-Fuc-(1->3)]-beta-D-GlcNAc6S derivative (rxn55172)